Automatic matches of the figure's words to Homo sapiens gene names (unchecked): NT5C2, PDE9A, PGC, PRKG1, EDA, HAND2, GJB6

Caption: Schematic illustration of the main findings of the study. HED binds and inhibits PDE9A to activate cGMP‐PKG pathway and thus attenuate cardiac hypertrophic response
Paper: Hederagenin Attenuates Cardiac Remodeling by Targeting Phosphodiesterase 9A
. Liqian Chen, et al. Phytother Res. 2026 Feb 26;40(5). PMC13144442, F8
Pathway figure: The main findings of the study
